# CP
Organism: Homo sapiens
Protein name: Ceruloplasmin

Receptors in cell-cell communication lists:
SLC40A1 (Ferroportin): listed by CellTalkDB, EMBRACE (via LIANA), LIANA consensus, LRdb, NicheNet v2, OmniPath ligrecextra, Ramilowski 2015, connectomeDB2020, iTALK; secreted ligand; literature supported; PMID 24921009
SMO (Protein smoothened): listed by NicheNet v2